CCNF (cyclin F)
Signalling relations curated in SPIKE. Organism: Homo sapiens.

Downstream: CCNF activates (+) CycB-Cdc2 by physical interaction, acting on Cyclin B [cytosol] [Kong 2000, PMID 10716937]